One subsystem of iDPM21RW: Model of Dolosigranulum pigrum 83VPs KB5 (BioModels MODEL2012220003), a genome-scale metabolic model of Dolosigranulum pigrum: 8 reactions and 3 genes.

1. 2 Methylprop 2 enoyl CoA  2 Methylbut 2 enoyl CoA, EC 4.2.1.17
   H2O + Trans-2-Methylbut-2-enoyl-CoA <-> (S)-3-Hydroxy-2-methylbutyryl-CoA  (cytosol)
   Rhea 31122, 31121; KEGG R04204; MetaNetX MNXR97894

2. 3 hydroxyacyl CoA dehydrogenase  2 Methylacetoacetyl CoA, EC 1.1.1.178, 1.1.1.35
   Nicotinamide adenine dinucleotide + (S)-3-Hydroxy-2-methylbutyryl-CoA <-> H+ + Nicotinamide adenine dinucleotide - reduced + 2-Methyl-3-acetoacetyl-CoA  (cytosol)
   Rhea 13284, 13283; KEGG R04203; MetaNetX MNXR100550

3. 2-Methylacetyl-CoA thiolase, EC 2.3.1.9, 2.3.1.16
   Coenzyme A + 2-Methyl-3-acetoacetyl-CoA -> Acetyl-CoA + Propanoyl-CoA  (cytosol)
   Genes: WP_143333907.1
   Rhea 30719, 30722; KEGG R00927; MetaNetX MNXR95195

4. Acetyl-CoA C-acetyltransferase, EC 2.3.1.9
   2 Acetyl-CoA <-> Acetoacetyl-CoA + Coenzyme A  (cytosol)
   Genes: WP_143333054.1 or WP_143333907.1
   Rhea 21036, 21037; KEGG R00238; MetaNetX MNXR95194

5. Propionyl-CoA carboxylase, EC 6.4.1.3
   ATP + Bicarbonate + Propanoyl-CoA -> ADP + H+ + (S)-Methylmalonyl-CoA + Phosphate  (cytosol)
   Rhea 23722, 23723; KEGG R01859; MetaNetX MNXR103100

6. Isoleucine transaminase, EC 2.6.1.42
   2-Oxoglutarate + L-Isoleucine <-> (S)-3-Methyl-2-oxopentanoate + L-Glutamate  (cytosol)
   Genes: WP_143333687.1
   Rhea 24804, 24802; KEGG R02199; MetaNetX MNXR96228

7. Leucine transaminase, EC 2.6.1.42, 2.6.1.67, 2.6.1.6
   2-Oxoglutarate + L-Leucine <-> 4-Methyl-2-oxopentanoate + L-Glutamate  (cytosol)
   Genes: WP_143333687.1
   Rhea 18321, 18324; KEGG R01090; MetaNetX MNXR96229

8. Valine transaminase, EC 2.6.1.42, 2.6.1.6
   2-Oxoglutarate + L-Valine <-> 3-Methyl-2-oxobutanoate + L-Glutamate  (cytosol)
   Genes: WP_143333687.1
   Rhea 24815, 24816; KEGG R01214; MetaNetX MNXR96230

Subsystem: Valine, leucine and isoleucine degradation - Dolosigranulum pigrum